BAIAP2 (BAR/IMD domain containing adaptor protein 2)
Homo sapiens, CollecTRI2

Regulator class: candidate transcription cofactor
Content: signed links from curated resources and from text mining of abstracts (ExTRI2); counts in brackets are statements of an increase or a decrease

Activated targets (8):
- CCND1 (cyclin D1): ExTRI2; PMID 20418908
- TJP2 (tight junction protein 2): ExTRI2; PMID 31534052
- WASF2 (WASP family member 2): ExTRI2; PMID 18198193, 16702231, 22179776
- CLDN2 (claudin 2): ExTRI2; PMID 31534052
- AKT1 (AKT serine/threonine kinase 1): ExTRI2 (4 up, 0 down); PMID 15289329, 20360004
- GRIA1 (glutamate ionotropic receptor AMPA type subunit 1): ExTRI2 (2 up, 0 down); PMID 37234209
- TJP1 (tight junction protein 1): ExTRI2; PMID 31534052
- SYN1 (synapsin I): ExTRI2 (2 up, 0 down); PMID 37234209

Repressed targets (6):
- GRIN1 (glutamate ionotropic receptor NMDA type subunit 1): ExTRI2 (1 up, 1 down); PMID 35982261
- P4HB (prolyl 4-hydroxylase subunit beta): ExTRI2; PMID 30759340
- C16orf82 (chromosome 16 open reading frame 82): ExTRI2; PMID 28008977
- CDKN1A (cyclin dependent kinase inhibitor 1A): ExTRI2; PMID 31534052
- OXT (oxytocin/neurophysin I prepropeptide): ExTRI2; PMID 34839189
- CDC42 (cell division cycle 42): ExTRI2; PMID 20678498

Targets with no sign in the literature, given a positive sign by the database's default rules (6):
- DIAPH3 (diaphanous related formin 3): ExTRI2; PMID 22179776
- DNM1 (dynamin 1): ExTRI2; PMID 25031323
- EPS8 (EGFR pathway substrate 8, signaling adaptor): ExTRI2; PMID 38009333
- INPPL1 (inositol polyphosphate phosphatase like 1): ExTRI2; PMID 32535200
- IQSEC2 (IQ motif and Sec7 domain ArfGEF 2): ExTRI2; PMID 19083995
- WASF1 (WASP family member 1): ExTRI2; PMID 22179776
